Three retinal pathways for blue-green color vision
Three Distinct Blue-Green Color Pathways in a Mammalian Retina. Stephen L. Mills, et al. J Neurosci. 2014 Jan 29;34(5):1760-1768. PMC3905144, F6

Three retinal pathways for blue-green color vision. In the rabbit retina, S-cone bipolar cells exclusively contact S-cones, whereas the remaining cone bipolar cells are thought to contact both S-cones and M-cones nonselectively (). Although cones hyperpolarize in response to light stimulation, horizontal cells, which nonselectively contact S-cones (∼10% of total cones) and M-cones (∼90%), feed back onto cones and thereby confer a strong S−/M+ antagonistic response onto S-cone pedicles. Light hyperpolarizes S-cones, whereas horizontal cells create an antagonistic surround by feedback onto the cones. The first pathway, S-ON (1) is formed by the transfer of this response through a sign-inverting synapse onto S-ON cone bipolar cells. The antagonistic M-OFF signal is formed by horizontal cell feedback onto the S-cone pedicles. This S-ON/M-OFF signal is transferred from the bipolar cell directly onto the dendrites of the S-ON ganglion cell. The second pathway, the inverted S-OFF (2) diverges from pathway 1 when a glycinergic amacrine cell, which also receives synaptic input from the S-ON bipolar cell, then inhibits the inverted S-OFF ganglion cell. Additional chromatic antagonism is provided by direct excitatory input from M-ON bipolar cells (which may also contact ∼10% S-cones in rabbit). The third pathway (3) is the OFF counterpart of pathway 1. S-OFF bipolar cells inherit the horizontal cell-produced S-OFF/M-ON receptive field from S-cone pedicles through a sign-conserving synapse and relay this signal to the bistratified S-OFF ganglion cell. AC, amacrine cell; BC, bipolar cell; GC, ganglion cell; GCL, ganglion cell layer; IPL, inner plexiform layer; OPL, outer plexiform layer; a, sublamina a; b, sublamina b.
